CRYGD
Type: protein
Organism: Homo sapiens
Identifier: P07320
Protein name: Gamma-crystallin D

Curated causal relations that act on it:
1. CRYAB (Alpha-crystallin B chain) up-regulates the activity of CRYGD by binding.
  Evidence (PMID 20621668; in vitro): Human gamma-crystallins are long-lived, unusually stable proteins of the eye lens exhibiting duplicated, double Greek key domains. The lens also contains high concentrations of the small heat shock chaperone alpha-crystallin, which suppresses aggregation of model substrates in vitro. Mature-onset cataract is believed to represent an aggregated state of partially unfolded and covalently damaged crystallins. The alphaB-crystallin oligomers formed long-lived stable complexes with their gammaD-crystallin substrates. These in vitro results provide support for protein unfolding/protein aggregation models for cataract, with alpha-crystallin suppressing aggregation of damaged or unfolded proteins through early adulthood but becoming saturated with advancing age.